Curated chemical-gene interactions, Comparative Toxicogenomics Database
Organism: organism not stated

The compound results in increased activity of protein:
- CYP2E1 (PMID 10995255)

Effects on cell and tissue processes:
- the compound inhibits the reaction [allyl alcohol results in increased cell death], in Hepatocytes, Cells, Cultured (PMID 3421708)

Compound: pyrazole (MeSH C031280)
